Regulog: RirA - Rhizobiales
Species: Rhizobiales
Database: RegPrecise 3
Biological process: Iron homeostasis
Effector: Iron ion, (Fe2+)
Regulator family: Rrf2
Regulator type: Transcription factor
Regulation mode: repressor
Genomes: Mesorhizobium loti MAFF303099 (16 genes); Rhizobium sp. NGR234 (31 genes); Brucella melitensis 16M (16 genes); Agrobacterium tumefaciens str. C58 (Cereon) (26 genes); Rhizobium leguminosarum bv. viciae 3841 (45 genes); Mesorhizobium sp. BNC1 (19 genes); Sinorhizobium meliloti 1021 (58 genes); Bartonella quintana str. Toulouse (7 genes); Rhizobium etli CFN 42 (41 genes)
Most common sites: GTTGACGGCAAATGTCCTC, GATGAGAATTTTTTTCTTC, TATGAGTAAGAAAGTCAAG, GGTGATAACAGGAGTCAAG, CTTTACTCTAAAAATCAAG, CTTGACTCCTGTTATCACC

Regulated gene orthologs, most conserved first:
- fbpA (Ferric iron ABC transporter, periplasmic protein): 7 of 9 genomes (mlr3495, BMEII0584, Atu0407, RL4584, Meso_0170, SMc00784, RHE_CH04056)
- sufS2 (Cysteine desulfurase (EC 2.8.1.7)): 7 of 9 genomes (NGR_c15400, BMEI1043, Atu1825, RL2583, SMc00529, BQ05940, RHE_CH02254)
- sufB (ABC transporter involved in Fe-S cluster assembly, permease protein): 7 of 9 genomes (NGR_c15410, BMEI1042, Atu1824, RL2582, SMc00530, BQ05950, RHE_CH02253)
- sufC (ABC transporter involved in Fe-S cluster assembly, ATP-binding protein): 7 of 9 genomes (NGR_c15420, BMEI1041, Atu1823, RL2580, SMc00531, BQ05960, RHE_CH02251)
- sufD (ABC transporter involved in Fe-S cluster assembly, permease protein): 7 of 9 genomes (NGR_c15430, BMEI1040, Atu1822, RL2579, SMc00532, BQ05970, RHE_CH02250)
- tonB (Ferric siderophore transport system energy transducer): 6 of 9 genomes (mll4165, NGR_c24550, Meso_1435, SMc01515, BQ04170, RHE_CH03265)
- hmuT (Hemin ABC transporter, periplasmic protein): 6 of 9 genomes (mll1151, NGR_c24580, RL3698, Meso_1442, SMc01512, RHE_CH03269)
- hmuU (Hemin ABC transporter, permease protein): 6 of 9 genomes (mll1150, NGR_c24590, RL3699, Meso_1443, SMc01511, RHE_CH03270)
- fbpB (Ferric iron ABC transporter, permease protein): 6 of 9 genomes (mlr3497, BMEII0585, Atu0408, RL4583, Meso_0169, RHE_CH04057)
- rirA (Iron-responsive transcriptional repressor, Rrf2 family): 6 of 9 genomes (mlr1147, BMEII0707, Atu0201, RL0777, SMc00785, RHE_CH00735)
- sufS (Cysteine desulfurase (EC 2.8.1.7), SufS subfamily): 6 of 9 genomes (NGR_c15440, BMEI1039, Atu1821, RL2578, SMc00533, RHE_CH02249)
- PF01883 (PaaD-like protein (DUF59) involved in Fe-S cluster assembly): 6 of 9 genomes (NGR_c15450, BMEI1038, Atu1820, RL2577, SMc00302, RHE_CH02248)
- exbB (Ferric siderophore transport system, proton channel protein ExbB): 5 of 9 genomes (mll4168, NGR_c13490, BMEI0365, Meso_1438, SMc02085)
- exbD (Ferric siderophore transport system, proton channel protein ExbD): 5 of 9 genomes (mll4167, NGR_c13500, BMEI0364, Meso_1437, SMc02084)
- hmuP (Hemin ABC transporter, hemin uptake protein): 5 of 9 genomes (msl1154, RL3696, Meso_1441, SMc01747, RHE_CH03267)
- hmuS (Hemin transport system, degrading protein): 5 of 9 genomes (mll1152, NGR_c24570, RL3697, SMc01513, RHE_CH03268)
- hmuV (Hemin ABC transporter, ATPase protein): 5 of 9 genomes (mll1149, RL3700, Meso_1444, SMc01510, RHE_CH03271)
- hmuR (TonB-dependent iron siderophore receptor protein): 5 of 9 genomes (mlr1155, NGR_c23520, Atu3385, Meso_1440, SMc04205)
- sufA (Iron binding protein SufA for iron-sulfur cluster assembly): 5 of 9 genomes (NGR_c15460, Atu1819, RL2576, SMc00301, RHE_CH02247)
- fhuA2 (TonB-dependent siderophore receptor): 5 of 9 genomes (NGR_c21740, pRL120322, Meso_0338, SMc01657, RHE_PF00469)
- bfr (bacterioferritin (Cytochrome B-1) (Cytochrome B-557)): 5 of 9 genomes (NGR_c31840, BMEII0704, Atu2771, Meso_4048, SMc03786)
- PF10087 (hypothetical protein): 5 of 9 genomes (NGR_c24540, Atu2383, RL3693, SMc01516, RHE_CH03264)
- PF03992 (Hypothetical monooxygenase): 5 of 9 genomes (NGR_c24520, RL3691, Meso_1433, SMc01518, RHE_CH03262)
- shmR (Outer membrane heme receptor, TonB-dependent): 5 of 9 genomes (Atu2287, RL3522, SMc02726, BQ04160, RHE_CH03076)
- cycF (Cytochrome c-556): 4 of 9 genomes (mlr7638, NGR_c07330, Atu0881, SMc00045)
- cycG (diheme cytochrome c-553): 4 of 9 genomes (mlr7639, NGR_c07340, Atu0882, SMc00086)
- irp6A (iron ABC transporter, periplasmic protein): 4 of 9 genomes (NGR_b11200, Atu3391, RL2713, SMb21432)
- irp6B (iron ABC transporter, permease protein): 4 of 9 genomes (NGR_b11220, Atu3389, RL2714, SMb21430)
- irp6C (iron ABC transporter, ATP-binding protein): 4 of 9 genomes (NGR_b11230, Atu3388, RL2715, SMb21429)
- fhuF (Ferric reductase (1.6.99.14)): 4 of 9 genomes (NGR_c21750, pRL120321, SMc01658, RHE_PF00468)
- PF06904 (extensin-like protein): 4 of 9 genomes (NGR_c23530, Atu2288, RL3523, SMc02727)
- bfd (Bacterioferritin ferredoxin): 4 of 9 genomes (NGR_c31850, BMEII0705, Meso_4047, SMc03787)
- fecI (RNA polymerase, sigma-24 subunit, ECF subfamily): 4 of 9 genomes (Atu3387, pRL120319, SMc04203, RHE_PF00462)
- fbpC (Ferric iron ABC transporter, ATP-binding protein): 3 of 9 genomes (mlr3498, RL4582, RHE_CH04058)
- PF00501 (Long-chain-fatty-acid--CoA ligase (EC 6.2.1.3)): 3 of 9 genomes (NGR_c09100, SMc00592, RHE_PE00160)
- fumC (Fumarate hydratase class II (EC 4.2.1.2)): 3 of 9 genomes (BMEII1051, RL2701, RHE_CH02383)
- vbsA (Vicibactin synthetase small component, acetyltransferase): 3 of 9 genomes (pRL120316, SMa2339, RHE_PF00459)
- PF01497 (Putative periplasmic substrate-binding transport protein, FepB-like): 2 of 9 genomes (NGR_c21760, SMc01659)
- fhuA1 (TonB-dependent siderophore receptor): 2 of 9 genomes (Atu0409, SMc01611)
- fecR (Iron siderophore sensor kinase): 2 of 9 genomes (Atu3386, SMc04204)
- vbsD (Vicibactin extrusion protein (Na(+)/drug antiporter), MATE family of MDR efflux pumps): 2 of 9 genomes (pRL120317, RHE_PF00460)
- vsbL (Vicibactin biosynthesis, putative cystathionine beta-lyase): 2 of 9 genomes (pRL120318, RHE_PF00461)
- vbsC (vicibactin acetylase): 2 of 9 genomes (pRL120320, RHE_PF00463)
- fhuD (Ferric hydroxamate ABC transporter (TC 3.A.1.14.3), periplasmic substrate binding protein FhuD): 2 of 9 genomes (pRL100327, RHE_PF00464)
- fhuB (Ferric hydroxamate ABC transporter (TC 3.A.1.14.3), permease component FhuB): 2 of 9 genomes (pRL100326, RHE_PF00465)
- PF04773 (putative exported protein, TonB-dependent receptor protein): 2 of 9 genomes (RL3165, RHE_CH02695)
- cyaK (Adenylate cyclase (EC 4.6.1.1)): 2 of 9 genomes (RL3166, RHE_CH02696)
- eitA (iron ABC transporter, periplasmic component): 2 of 9 genomes (pRL120713, RHE_PF00269)
- eitB (iron ABC transporter, permease component): 2 of 9 genomes (pRL120712, RHE_PF00270)
- eitC (iron ABC transporter, ATPase component): 2 of 9 genomes (pRL120711, RHE_PF00271)
- vbsS (Vicibactin biosynthesis, peptide synthetase): 2 of 9 genomes (pRL120315, RHE_PF00457)
- vbsO (Vicibactin biosynthesis, L-lysine 6-monooxygenase protein): 2 of 9 genomes (pRL120314, RHE_PF00456)
- fhuA3 (Ferric hydroxamate outer membrane receptor FhuA): 2 of 9 genomes (pRL100325, SMa1747)
- rhtX (MFS family transporter): 2 of 9 genomes (Meso_0337, SMa2337)
- frpB (Iron-regulated outer membrane receptor FrpB): 1 of 9 genomes (BMEII0105)
- BMEI0542 (OMPA-like superfamily): 1 of 9 genomes (BMEI0542)
- fhuC (Ferric hydroxamate ABC transporter (TC 3.A.1.14.3), ATP-binding protein FhuC): 1 of 9 genomes (pRL100328)
- exbD1 (Biopolymer transport protein ExbD/TolR): 1 of 9 genomes (Meso_1436)
- mxcD (Siderophore-interacting protein): 1 of 9 genomes (Meso_0336)
- araX1 (Siderophore uptake regulator, AraC family): 1 of 9 genomes (SMa1749)
- rhtX2 (ferrisiderophore permease, MFS family): 1 of 9 genomes (SMc02889)
- viuA (Ferrisiderophore TonB-dependent outer membrane receptor): 1 of 9 genomes (SMc02890)
- rhtA (Rhizobactin receptor precursor RhtA): 1 of 9 genomes (SMa2414)
- fepB (Ferrienterobactin ABC transporter (TC 3.A.1.14.3), periplasmic substrate binding protein FhuD): 1 of 9 genomes (SMa1746)
- fepD (Ferrienterobactin ABC transporter (TC 3.A.1.14.3), permease component FhuB): 1 of 9 genomes (SMa1745)
- fepG (Ferrienterobactin ABC transporter (TC 3.A.1.14.3), permease protein FhuG): 1 of 9 genomes (SMa1742)
- fepC (Ferrienterobactin ABC transporter (TC 3.A.1.14.3), ATP-binding protein FhuC): 1 of 9 genomes (SMa1741)
- mxcB (siderophore-interacting protein): 1 of 9 genomes (SMa1740)
- rhrA (transcriptional activator of rhizobactin biosynthesis and transport): 1 of 9 genomes (SMa2412)
- rhbA (Siderophore biosynthesis diaminobutyrate--2-oxoglutarate aminotransferase (EC 2.6.1.76)): 1 of 9 genomes (SMa2400)
- rhbB (Siderophore biosynthesis L-2,4-diaminobutyrate decarboxylase): 1 of 9 genomes (SMa2402)
- rhbC (Siderophore synthetase superfamily, group A): 1 of 9 genomes (SMa2404)
- rhbD (Siderophore synthetase small component, acetyltransferase): 1 of 9 genomes (SMa2406)
- rhbE (Siderophore biosynthesis protein, monooxygenase): 1 of 9 genomes (SMa2408)
- rhbF (Siderophore synthetase superfamily, group C @ Siderophore synthetase component, ligase): 1 of 9 genomes (SMa2410)
- hbpA (Hemin binding protein A): 1 of 9 genomes (BQ02420)
- PF01541 (Excinuclease ABC, C subunit-like): 1 of 9 genomes (RHE_CH02252)
